Drug: Thiamylal sodium (JP19)
KEGG drug D00713
Also called: Surital (TN)

Properties:
- Formula: C12H17N2O2S. Na
- Exact mass: 276.0908
- Mol weight: 276.33

Efficacy:
- Anesthetic (intravenous)

Pathways of the targets:
- Neuroactive ligand-receptor interaction (hsa04080)
- GABAergic synapse (hsa04727)

Class:
- Neuropsychiatric agent
- DG01837  Barbiturate sedative-hypnotics
- DG01567  GABA-A receptor agonist
- DG02030  Anesthetics
- DG02027  General anesthetics
- DG02025  Barbiturate anesthetics

Classification:
- Therapeutic category of drugs in Japan > 1  Agents affecting nervous system and sensory organs > 11  Agents affecting central nervous system > 111  General anesthetics > 1115  Barbiturates and thiobarbiturates
- Drug groups > Neuropsychiatric agent > DG01837  Barbiturate sedative-hypnotics > DG01377  Thiamylal
- Drug groups > Neuropsychiatric agent > DG01567  GABA-A receptor agonist > DG01377  Thiamylal
- Drug groups > Neuropsychiatric agent > DG02030  Anesthetics > DG02027  General anesthetics > DG02025  Barbiturate anesthetics > DG01377  Thiamylal
- Target-based classification of drugs > Ion channels > Ligand-gated ion channels > GABA (ionotropic) > GABR
- Drugs listed in the Japanese Pharmacopoeia > Chemicals

Comment:
- Barbiturates
- Therapeutic category: 1115
- Chemical structure group: DG01377
- Product (DG01377): D00713<JP>

Cross-references:
- CAS: 337-47-3
- PubChem: 7847778
- ChEBI: 9537
- LigandBox: D00713
- J-GLOBAL: J399.152K
